Organism: Homo sapiens
Source: DisGeNet, disease

Members (17):
1. APC, ATM, ATR, AXIN2, BRAF, CASP10, CDH1, ERBB2, ERBB3, FGFR2, IRF1, KLF6, MET, MUTYH, PIK3CA, POLE, UBR5

Category: Carcinoma in situ of stomach